One subsystem of iECO26_1355, a genome-scale metabolic model of Escherichia coli O26:H11 str. 11368: 6 reactions and 10 genes.

- L-Glutamine + H2O → L-Glutamate + Ammonium in the periplasm. Glutaminase (EC 6.3.5.2, 4.3.3.6, 6.3.5.5, 1.4.7.1, 6.3.5.4, 3.5.1.2, 6.3.4.2, 1.4.1.13, 3.5.1.38), encoded by ansB [ECO26_4059].
- ATP + L-Glutamate + Ammonium → ADP + L-Glutamine + H+ + Phosphate in the cytosol. Glutamine synthetase (EC 6.3.1.2), encoded by glnA [ECO26_4720] or puuA [ECO26_1864].
- L-Glutamine + H2O → L-Glutamate + Ammonium in the cytosol. Glutaminase (EC 6.3.5.2, 4.3.3.6, 6.3.5.5, 1.4.7.1, 6.3.5.4, 3.5.1.2, 6.3.4.2, 1.4.1.13, 3.5.1.38), encoded by pabB [ECO26_2581] or ybaS [ECO26_0520] or yneH [ECO26_2125].
- L-Glutamate + H+ → 4-Aminobutanoate + CO2 in the cytosol. Glutamate Decarboxylase (EC 4.1.1.15), encoded by gadB [ECO26_2091].
- L-Glutamate + H2O + NADP+ ⇌ 2-Oxoglutarate + H+ + NADPH + Ammonium in the cytosol. Glutamate dehydrogenase (NADP) (EC 1.4.1.13, 1.4.1.3, 1.4.1.4), encoded by gdhA [ECO26_2536].
- 2-Oxoglutarate + L-Glutamine + H+ + NADPH → 2 L-Glutamate + NADP+ in the cytosol. Glutamate synthase (NADPH) (EC 1.4.1.13), encoded by gltB [ECO26_4316] and gltD [ECO26_4317].

Subsystem: Glutamate Metabolism